Transmembrane O-methyltransferase (gene LRTOMT, UniProt Q8WZ04, HMDBP09208, locus 11q13.4); also called Catechol O-methyltransferase 2, Protein LRTOMT2

Organism: Homo sapiens
Type: enzyme
EC: 2.1.1.6
Location: Isoform 2:Cytoplasm
General function: Involved in O-methyltransferase activity
Specific function: Catalyzes the O-methylation, and thereby the inactivation, of catecholamine neurotransmitters and catechol hormones (By similarity). Required for auditory function.
Domains: Methyltransf_3 (PF01596)

Associated metabolites:
Pyrocatechol; Guaiacol; S-Adenosylmethionine; S-Adenosylhomocysteine

Gene Ontology:
Biological process: catecholamine catabolic process; auditory receptor cell development; neurotransmitter catabolic process; sensory perception of sound
Cellular component: cytoplasm; integral to membrane
Function: transferase activity, transferring one-carbon groups; methyltransferase activity; o-methyltransferase activity; catalytic activity; transferase activity
Molecular function: catechol O-methyltransferase activity

References:
PMID 14702039, PMID 16554811, PMID 15498874, PMID 18953341, PMID 18794526